Organism: Pseudomonas aeruginosa PAO1
Location: Cytoplasm
General function: Involved in cysteine-tRNA ligase activity
Specific function: ATP + L-cysteine + tRNA(Cys) = AMP + diphosphate + L-cysteinyl-tRNA(Cys)

Reactions
Adenosine triphosphate + L-Cysteine + tRNA(Cys) <=> Adenosine monophosphate + L-Cysteinyl-tRNA(Cys) + Pyrophosphate
L-Cysteine + tRNA(Cys) + Adenosine triphosphate + Hydrogen ion => Pyrophosphate + Adenosine monophosphate + L-cysteinyl-tRNA(Cys)
a tRNAcys + L-cysteine + ATP + H+ => an L-cysteinyl-[tRNAcys] + AMP + diphosphate

Metabolites
Adenosine monophosphate; Adenosine triphosphate; Hydrogen ion; L-Cysteine; Pyrophosphate

Gene Ontology
Component: cell part; cytoplasm; intracellular part
Function: adenyl nucleotide binding; adenyl ribonucleotide binding; aminoacyl-tRNA ligase activity; ATP binding; binding; catalytic activity; cysteine-tRNA ligase activity; ligase activity; ligase activity, forming aminoacyl-tRNA and related compounds; ligase activity, forming carbon-oxygen bonds; nucleoside binding; nucleotide binding; purine nucleoside binding
Process: biosynthetic process; cellular macromolecule biosynthetic process; cellular macromolecule metabolic process; cysteinyl-tRNA aminoacylation; macromolecule biosynthetic process; macromolecule metabolic process; metabolic process; ncRNA metabolic process; RNA metabolic process; translation; tRNA aminoacylation; tRNA aminoacylation for protein translation; tRNA metabolic process

Protein: Cysteinyl-tRNA synthetase (cysS, PA1795); also called Cysteine--tRNA ligase, CysRS